Relations of Homo sapiens INAVA in Comparative Toxicogenomics Database, through Pathway Commons
Pathway Commons computed the links between genes from records about chemicals. Many just mean that two genes share a chemical or a treatment in the cited papers.

INAVA has its expression controlled by NOG [PMID 27188386]; TGFB1 [PMID 30165855].
INAVA is affected by 17beta-estradiol [PMID 19619570, 30165855]; 2,3,7,8-tetrachlorodibenzodioxine [PMID 19619570, 22298810, 26238291, 32109520, 33387578]; 5-aza-2'-deoxycytidine [PMID 19194470]; Aflatoxin B2 alpha [PMID 30157460]; FR900359 [PMID 37730182]; N(alpha)-methyl-L-tryptophan [PMID 31054353]; aflatoxin B1 [PMID 30157460]; all-trans-retinoic acid [PMID 23830798]; aristolochic acid A [PMID 33212167]; benzo[a]pyrene [PMID 27901495]; butanal [PMID 26079696]; caffeine [PMID 35688186]; calcitriol [PMID 26485663]; cisplatin [PMID 27594783]; copper(II) sulfate [PMID 19549813]; dorsomorphin [PMID 27188386]; fonofos [PMID 22847954]; hydralazine [PMID 17183730]; hydrogen peroxide [PMID 20044591]; leflunomide [PMID 28988120]; methyl methanesulfonate [PMID 23649840]; parathion [PMID 22847954]; perfluorooctane-1-sulfonic acid [PMID 27153767]; rotenone [PMID 29955902]; sodium arsenite [PMID 29301061].
INAVA is affected by sulforaphane [PMID 31838189]; terbufos [PMID 22847954]; trichostatin A [PMID 24935251, 26272509, 27188386]; triclosan [PMID 30510588]; urethane [PMID 28818685]; valproic acid [PMID 17183730, 23179753, 26272509, 27188386, 28001369].